One subsystem of Recon3D, a genome-scale metabolic model of Homo sapiens, version 3.01: 3 reactions and 3 genes.

reaction | equation | compartment | EC | gene rule | PMID
D-Alanine Transport to Perixosome | D-Alanine [cytosol] -> D-Alanine [peroxisome] | several | - | - | -
D-Alanine Oxidase, Peroxisomal | Oxygen + H2O + D-Alanine -> Hydrogen Peroxide + Pyruvate + Ammonium | peroxisome | 1.4.3.3 | DAO | 9153402
Pyruvate Peroxisomal Transport via Proton Symport | H+ [cytosol] + Pyruvate [cytosol] <-> H+ [peroxisome] + Pyruvate [peroxisome] | several | - | SLC16A1 or SLC16A7 | 12705896, 12739169, 9786900

Genes: DAO, SLC16A1, SLC16A7

Subsystem: D-alanine metabolism